Caption: A window into RiPP biosynthesis. (A) Schematic RiPP biosynthetic pathway. Representative RiPP biosynthetic gene cluster where each gene encodes a biosynthetic enzyme color-coded by the modification it catalyzes. Dotted circles represent amino acids within the leader peptide. Full circles represent amino acids within the core region. (B) Chemical structures of select RiPP subfamily members. Structural features defining a particular RiPP subfamily are shown in blue. Additional PTMs are shown in red.
Paper: New Insights into the Biosynthetic Logic of Ribosomally Synthesized and Post-Translationally Modified Peptide Natural Products. Manuel A. Ortega, et al. Cell Chem Biol. ;23(1):31-44. PMC4779184, F1
Pathway figure: A window into RiPP biosynthesis
